MNXR195373: Protocatechuate 3 4 dioxygenase

Reaction: 3-carboxy-cis,cis-muconate (MNXM1134) + 2 H(+) (MNXM1) = 3,4-dihydroxybenzoate (MNXM1137687) + O2 (MNXM735438)
Mass and charge balanced.
Compounds:
- 3-carboxy-cis,cis-muconate (MNXM1134; chebi:57496), C7H3O6, charge -3, SMILES O=C([O-])/C=C\C(=C/C(=O)[O-])C(=O)[O-]
- H(+) (MNXM1; mnx:PROTON), H, charge 1, SMILES [H+]
- 3,4-dihydroxybenzoate (MNXM1137687; chebi:36241), C7H5O4, charge -1, SMILES O=C([O-])C1=CC(O)=C(O)C=C1
- O2 (MNXM735438; chebi:15379), O2, charge 0, SMILES O=O
EC numbers: 1.13.11.3 (protocatechuate 3,4-dioxygenase)

The same reaction in each source database:
- BiGG PCADYOX (Protocatechuate 3 4 dioxygenase): 2 H+ + Cis,cis-Butadiene-1,2,4-tricarboxylate = O2 O2 + 3,4-Dihydroxybenzoate
- KEGG R01631 (protocatechuate:oxygen 3,4-oxidoreductase (decyclizing)): 3,4-Dihydroxybenzoate + Oxygen <=> 3-Carboxy-cis,cis-muconate
- MetaCyc PROTOCATECHUATE-34-DIOXYGENASE-RXN: dioxygen + protocatechuate => 2 H+ + 3-carboxy-cis,cis-muconate
- Rhea 10084: 3,4-dihydroxybenzoate + O2 = 3-carboxy-cis,cis-muconate + 2 H(+)
- ModelSEED rxn01192 (Protocatechuate:oxygen 3,4-oxidoreductase (decyclizing); R01631; protocatechuate 3,4-dioxygenase; protocatechuate oxygenase; protocatechuate:oxygen 3,4-oxidoreductase (decyclizing); protocatechuic 3,4-dioxygenase; protocatechuic 3,4-oxygenase; protocatechuic acid oxidase): O2 + Protocatechuate = 2 H+ + 3-Carboxy-cis,cis-muconate
